Pathway figure: Mechanisms by which IFNA disrupts thyrocytes to trigger AITDs
Paper: Interferon-α Triggers Autoimmune Thyroid Diseases via Lysosomal-Dependent Degradation of Thyroglobulin. Larissa C Faustino, et al. J Clin Endocrinol Metab. 2018 Oct;103(10):3678-3687. PMC6179164, F6
Candidate Homo sapiens genes, from OCR of the figure and alias matching: CXCL10, TRIM21, TG

Caption: Potential mechanisms by which IFNα disrupts thyrocytes to trigger AITDs. Thyroid follicles are composed of a monolayer of polarized thyroid follicular cells with the apical surface facing the interior of the follicle containing the colloid and the basolateral surface facing the blood vessels. TG is stored in the colloid; upon TSH stimulation of the thyroid-stimulating hormone receptor, TG is endocytosed and processed in lysosomes to release T3 and T4 into the blood. In response to infection, plasmocytoid dendritic cells and other cells produce locally IFNα, which binds to its receptor and activates the JAK/STAT pathway (this would also happen in individuals receiving therapeutic IFNα). The activation of the JAK/STAT pathway results in the stimulation of proinflammatory cytokines, increased expression of HLA class I on thyrocytes, and activation of cytotoxic T cells. In addition, IFNα also triggers TG mRNA upregulation as well as ER stress and autophagic proteolysis, leading to processing of TG by lysosomal hydrolases into immunogenic peptides. Induction of ER stress and autophagy stimulates intrathyroidal expression of IFNα and its target genes, initiating a vicious cycle of stressed thyrocytes that provoke an autoimmune attack. In genetically susceptible individuals (e.g., individuals carrying the TG SNP (−1623A→G), these peptides generated from TG will be presented to T cells and activate self-reactive T cells, triggering thyroid autoimmunity. CXCL10, C-X-C motif chemokine ligand 10; DIT, diodotyrosine; MHC I, major histocompatibility complex I; MHC II, major histocompatibility complex II; MIT, monoiodotyrosine; T3, triiodothyronine; T4, thyroxine; TCR, T-cell receptor; TRIM21, tripartite motif containing 21.
